Organism: Homo sapiens
Assembly: Heterotetramer

Components:
VPS37D (Vacuolar protein sorting-associated protein 37D, UniProt Q86XT2), 1 copy
TSG101 (Tumor susceptibility gene 101 protein, UniProt Q99816), 1 copy
MVB12B (Multivesicular body subunit 12B, UniProt Q9H7P6-1), 1 copy
VPS28 (Vacuolar protein sorting-associated protein 28 homolog, UniProt Q9UK41), 1 copy

Reactome: R-HSA-184398
hu.MAP: huMAP3_04792.1
Evidence: biological system reconstruction evidence based on paralogy evidence used in manual assertion (ECO:0005546)
References: PMID 32424346, PMID 17145965, PMID 18005716

Complex: ESCRT-I complex, VPS37D-MVB12B variant
Complex Portal accession: CPX-7167

The ESCRT machinery, consisting of ESCRT-0 (this complex), -I, -II (CPX-2506), -III (CPX-329) and -IV (VPS4A/B complex, CPX-338) has been implicated in membrane scission steps, transforming a single, continuous bilayer into two distinct bilayers, either from within the neck of a vesicle budding away from the cytoplasm or from within a membrane tubule, while segregating cargo throughout the process. Membrane fission processes include: a) the sorting of multivesicular bodies (MVB) in the endocytic pathway; cargoes destined for inclusion into the MVB pathway are covalently modified with ubiquitin, recognized by ubiquitin-binding domains in the early ESCRTs (ESCRT-0, -I, and -II) and sequestered into endosomal microdomains that bud into the endosome as intralumenal vesicles aided by ESCRT-III, b) downregulation of cell-surface receptors, c) repair of plasma membrane wounds, d) abscission of the cellular bridge during cytokineses, d) nuclear envelope sealing by annular fusion and e) budding of virions (especially HIV-1) from the plasma membrane. The ESCRT machinery seems to play an indirect role in the proper functioning of cellular polarity and migration, the miRNA machinery and gene expression regulation. ESCRT-0 binds to and clusters ubiquitinated cargo for delivery into MVBs, and recruits clathrin, ubiquitin ligases, and deubiquitinating enzymes. ESCRT-0 recruits ESCRT-I which engages ESCRT-II to nucleate ESCRT-III polymerization. VPS4A/B complex, also known as ESCRT-IV, disassembles ESCRT-III to recycle its subunits. The ESCRT-III complex facilitates changes in membrane architecture by oligomerizing to form spiral, filament-like tubules, accumulation of which is associated with membrane constriction and fission. Disassembly of ESCRT-III by VPS4A/B may be a required step for fission.

Properties: TSG101, VPS37, and MVB12 assemble into a stalk that consists in part of an unusual antiparallel coiled-coil. TSG101, VPS28, and VPS37 form a headpiece region consisting of three pairs of antiparallel helices, one pair from each subunit, spread out in the shape of a fan. A binary TSG101-VPS37 complex is required to create a high affinity MVB12A binding site. A truncated splice isoform of MVB12B (Q9H7P6-2) lacks ESCRT-I binding activity. There is some evidence of selectivity of pairings of VPS37 and MVB12/UBAP1 family members within ESCRT-I.

Gene Ontology: ESCRT I complex (GO:0000813); endosome membrane (GO:0010008); multivesicular body assembly (GO:0036258); protein transport to vacuole involved in ubiquitin-dependent protein catabolic process via the multivesicular body sorting pathway (GO:0043328); membrane fission (GO:0090148)